Olfr725 (MGI:MGI:3030559)
GO-CAM causal activity model. Organism: Mus musculus.

Annotated activities:
- Or4k15b acts causally upstream of or within G protein-coupled receptor signaling pathway [PMID 14611657]
- Or4k15b acts causally upstream of or within sensory perception of smell [PMID 14611657]
- Or4k15b has olfactory receptor activity [PMID 14611657]
Other statements:
- Or4k15b (located in membrane) [PMID 14611657]